By activating Sirt1, NAD+ conjoins two feedback loops necessary for cross-talk between the circadian clock and metabolite production
Metabolism control by the circadian clock and vice versa. Kristin Eckel-Mahan, et al. Nat Struct Mol Biol. ;16(5):462-467. PMC4073609, F2

By activating Sirt1, NAD+ conjoins two feedback loops necessary for cross-talk between the circadian clock and metabolite production. The NAD+-salvage pathway is important for regulating intracellular NAD+ levels. After the conversion of nicotinamide (NAM) into nicotinamide mononucleotide (NMN) by NAM phosphoribosyl transferase (NAMPT), NMN is further modified into NAD+ by the nicotinamide mononucleotide adenylyl transferases (Nmnat1,-2 and -3). Whereas NAM inhibits Sirt1 activity, NAD+-activated Sirt1 feeds back into the NAD+-salvage pathway by directly regulating Nampt gene expression in a Clock–Bmal1-dependent manner. By this mechanism, NAD+ conjoins the two feedback loops, contributing to the fine tuning necessary for achieving energy balance.EdSumm: The mammalian circadian clock controls many biological functions, including metabolic activity. In this Perspective, the authors present recent literature and discuss the two-way relationship between the clock and metabolism, with NAD+ playing a central part in their integration.

Candidate Homo sapiens genes, from OCR of the figure and alias matching: CLOCK, NMNAT1, NMNAT2, NMNAT3, NAMPT, SIRT1, BMAL1
